Neddylation (part 1 of 2)

Organism: Homo sapiens
Source: Reactome R-HSA-8951664

Part of: Post-translational protein modification

NEDD8 is a small ubiquitin-like molecule that is conjugated to substrate proteins through an E1 to E3 enzyme cascade similar to that for ubiquitin. The best characterized target of neddylation is the cullin scaffold subunit of cullin-RING E3 ubiquitin ligases (CRLs), which themselves target numerous cellular proteins for degradation by the proteasome (Hori et al, 1999; reviewed in Soucy et al, 2010; Lyedeard et al, 2013). The multisubunit CRL complexes are compositionally diverse, but each contains a scaffolding cullin protein (CUL1, 2, 3, 4A, 4B, 5, 7 or 9) and a RING box-containing E3 ligase subunit RBX, along with other adaptor and substrate-interacting subunits. RBX2 (also known as RNF7) interacts preferentially with CUL5, while RBX1 is the primary E3 for most other cullin family members (reviewed in Mahon et al, 2014). Neddylation of the cullin subunit increases the ubiquitination activity of the CRL complex (Podust et al, 2000; Read et al, 2000; Wu et al, 2000; Kawakami et al, 2001; Ohh et al, 2002; Yu et al, 2015). In addition to CRL complexes, a number of other less-well characterized NEDD8 targets have been identified. These include other E3 ubiquitin ligases such as SMURF1 and MDM2, receptor tyrosine kinases such as EGFR and TGF beta RII, and proteins that contribute to transcriptional regulation, among others (Xie et al, 2014; Watson et al, 2010; Oved et al, 2006; Zuo et al, 2013; Xirodimas et al, 2004; Singh et al, 2007; Abida et al, 2007; Liu et al 2010; Watson et al, 2006; Loftus et al, 2012; Aoki et al, 2013; reviewed in Enchev et al, 2015).
Like ubiquitin, NEDD8 undergoes post-translational processing to generate the mature form. UCHL3- or SENP8-mediated proteolysis removes the C-terminal 5 amino acids of NEDD8, generating a novel C-terminal glycine residue for conjugation to the cysteine residues in the E1, E2 enzymes or lysine residues in the substrate protein, usually the E3 NEDD8 ligase itself (Wada et al, 1998; reviewed in Enchev et al, 2015). Most substrates in vivo appear to be singly neddylated on one or more lysine residues, but NEDD8 chains have been formed on cullin substrates in vitro and on histone H4 in cultured human cells after DNA damage (Jones et al, 2008; Ohki et al, 2009; Xirodimas et al, 2008; Jeram et al, 2010; Ma et al, 2013; reviewed in Enchev et al, 2015). The significance of NEDD8 chains is still not clear.
NEDD8 has a single heterodimeric E1 enzyme, consisting of NAE1 (also known as APPBP1) and UBA3, and two E2 enzymes, UBE2M and UBE2F, which are N-terminally acetylated (Walden et al, 2003; Bohnsack et al, 2003; Huang et al, 2004; Huang et al, 2005; Huang et al, 2009; Scott et al, 2011a; Monda et al, 2013; reviewed in Enchev et al, 2015). All NEDD8 E3 enzymes reported to date also function as E3 ubiquitin ligases, and most belong to the RING domain class. The best characterized NEDD8 E3 enzymes are the CRL complexes described above. RBX1-containing complexes interact preferentially with UBE2M, while UBE2F is the E2 for RBX2-containing complexes (Huang et al, 2009; Monda et al, 2013).
Neddylation is regulated in vivo by interaction with DCUN1D proteins (also called DCNLs). The 5 human DCUN1D proteins interact both with cullins and with the NEDD8 E2 proteins and thereby increase the kinetic efficiency of neddylation (Kurz et al, 2005; Kurz et al, 2008; Scott et al, 2010; Scott et al, 2011a; Scott et al, 2014; Monda et al, 2013). Glomulin (GLMN) is another regulator of CRL function that binds to the neddylated cullin and competitively inhibits interaction with the ubiquitin E2 enzyme (Arai et al, 2003; Tron et al, 2012; Duda et al, 2012; reviewed in Mahon et al, 2014).
The multisubunit COP9 signalosome is the only cullin deneddylase, while SENP8 (also known as DEN1) contributes to deneddylation of other non-cullin NEDD8 targets (Cope et al, 2002; Emberley et al, 2012; Chan et al, 2008; Wu et al, 2003; reviewed in Wei et al, 2008; Enchev et al, 2015). In the deneddylated state, cullins bind to CAND1 (cullin associated NEDD8-dissociated protein1), which displaces the COP9 signalosome and promotes the exchange of the ubiquitin substrate-specific adaptor. This allows CRL complexes to be reconfigured to target other subtrates for ubiquitination (Liu et al, 2002; Schmidt et al, 2009; Pierce et al, 2013; reviewed in Mahon et al, 2014).
References, PMID: 17098746, 20832729, 18274552, 21940857, 25314029, 15694336, 11483504, 12759363, 23001041, 23394999, 18926707, 22767593, 24821572, 23201271, 18782863, 23290524, 18247557, 19245792, 19250909, 22748924, 17301054, 12904573, 26632597, 25531226, 10597293, 10713156, 16735510, 19748355, 24949976, 23453757, 9790970, 21779466, 15242646, 18206966, 12740388, 10781063, 19784069, 10921923, 20029837, 16980297, 14690597, 24232186, 15361859, 22405651, 20101219, 22836579, 12504025, 11818338, 12183637, 26906416

Steps in order, 44 in all:

1. UCHL3, SENP8 cleave NEDD8
UCHL3 and SENP8 (DEN1) remove the C-terminal extension of NEDD8 propeptides, exposing a C-terminal Gly residue. UCHL3 can also process ubiquitin (Wada et al. 1998). UCHL3 and SENP8 are probably functionally redundant in NEDD8 processing as deletion of either enzyme does not lead to neddylation defects (Chan et al. 2008, Kurihara et al. 2000).
Equation: UCHL3,SENP8:NEDD8(1-88) + H2O -> NEDD8(77-81) + UCHL3,SENP8:NEDD8
Location: cytosol
Catalysed by: UCHL3,SENP8:NEDD8(1-88), deNEDDylase activity (active unit: UCHL3,SENP8)
Where:
  UCHL3,SENP8:NEDD8(1-88) = complex of NEDD8(1-81), UCHL3,SENP8
  UCHL3,SENP8 = any of UCHL3, SENP8
  UCHL3,SENP8:NEDD8 = complex of NEDD8, UCHL3,SENP8
References, PMID: 10713173, 18782863, 9790970
Followed by: step 2

2. Release of mature NEDD8
After C-terminal processing by UCHL3 or SENP8, mature NEDD8 is released (Wada et al, 1998; Wu et al, 2003).
Equation: UCHL3,SENP8:NEDD8 -> NEDD8 + UCHL3,SENP8
Location: cytosol
References, PMID: 9790970, 12759363
Followed by: step 3, step 30

3. NEDD8 covalently binds catalytic cysteine of UBA3:NAE1
NEDD8 is attached via a thioester bond to the catalytic cysteine of its E1 as the first step in its transfer to substrates (Walden et al, 2003). The NEDD8 E1 is a heterodimer consisting of UBA3 and NAE1, and transfers NEDD8 to the E2 enzymes from a 'doubly loaded' state. In the first step, NEDD8 binds to the adenylation site on the NAE1 subunit in conjuction with ATP and Mg2+, generating a covalently modified NEDD8-adenylate conjugate. This conjugation activates the NEDD8 C-terminus for chemical attack by the thiol group of the catalytic cysteine of the UBA3 subunit. Catalysis is likely facilitated by a conformational change in the E1 enzyme. After catalysis, NEDD8 is covalently bound in the E1 catalytic site, leaving the adenylation site free to bind another NEDD8 molecule in the second step, prior to NEDD8 transfer to an E2 enzyme (Walden et al, 2003; Huang et al, 2004; Huang et al, 2005; Huang et al, 2007).
Equation: NEDD8 + UBA3:NAE1 + ATP -> AMP + PPi + NEDD8-UBA3:NAE1
Location: cytosol
Catalysed by: UBA3:NAE1, NEDD8 transferase activity (active unit: UBA3)
Where:
  UBA3:NAE1 = complex of UBA3, NAE1
  NEDD8-UBA3:NAE1 = complex of NAE1, NEDD8-UBA3
  NEDD8-UBA3 = complex of C237-UBA3-G76-NEDD8, G76-NEDD8-C237-UBA3
  C237-UBA3-G76-NEDD8: with S-(glycyl)-L-cysteine (Cys-Gly) at 76
  G76-NEDD8-C237-UBA3: with S-(glycyl)-L-cysteine (Cys-Gly) at 237
References, PMID: 15361859, 17220875, 15694336, 14690597
Followed by: step 4

4. NEDD8-UBA3:NAE1 binds a second NEDD8
After covalent attachment of the first NEDD8 molecule to the catalytic cysteine, a second NEDD8 binds to the now-free adenylation site on the UBA3 subunit of UBA3:NAE1. This 'doubly-loaded' E1 enzyme is primed to transfer the covalently-bound NEDD8 to the downstream E2 enzyme (Huang et al, 2005; Huang et al, 2007; reviewed in Enchev et al, 2015). Note that although not depicted here, the second NEDD8 moiety is covalently adenylated at its C-terminal glycine residue at the end of this reaction.
Equation: NEDD8 + ATP + NEDD8-UBA3:NAE1 -> AMP + NEDD8-UBA3:NAE1:NEDD8 + PPi
Location: cytosol
Where:
  NEDD8-UBA3:NAE1:NEDD8 = complex of NEDD8, NEDD8-UBA3:NAE1
References, PMID: 17220875, 15694336, 25531226
Followed by: step 5, step 11

5. Doubly neddylated UBA3:NAE1 binds AcM-UBE2M
When NAE1:UBA3 is doubly loaded with NEDD8 (one molecule covalently attached to the catalytic cysteine and the other bound in the adenylation site), the E1 enzyme is competent to interact with either of its E2 enzymes, UBE2F and UBE2M (also known as UBC12). Three binding interfaces contribute to the interaction of the E1 and E2 enzymes. When doubly neddylated, the "ubiquitin" folding domain of NAE1 reorients and, in conjunction with the adenylation domain, forms a cryptic E2-binding site. The adenylation domain also makes contact with the amino terminus of either E2 enzyme. UBE2M additionally interacts directly with the NEDD8 molecule covalently attached to the E1 catalytic cysteine (Huang et al, 2004; Huang et al, 2007; reviewed in Enchev et al, 2015). UBE2M is the E2 responsible for transfer of NEDD8 to RBX1-containing E3 ligase complexes, such as those formed with cullins 1, 2, 3 and 4. In contrast, UBE2F is the E2 for the CUL5:RBX2-containing E3 ligase (Huang et al, 2009).
Equation: NEDD8-UBA3:NAE1:NEDD8 + AcM-UBE2M -> AcM-UBE2M:NEDD8-UBA3:NAE1:NEDD8
Location: cytosol
Where:
  AcM-UBE2M: with N-acetyl-L-methionine at 1
  AcM-UBE2M:NEDD8-UBA3:NAE1:NEDD8 = complex of NEDD8-UBA3:NAE1:NEDD8, AcM-UBE2M
References, PMID: 15361859, 17220875, 19250909, 25531226
Followed by: step 6

6. Transfer of NEDD8 to AcM-UBE2M
UBA3:NAE1 transfers NEDD8 to the catalytic cysteine residue of UBE2M. Because two of the three E1-E2 interaction interfaces are created by conformational states present in the doubly-NEDDylated NAE1, transfer of NEDD8 to UBE2M is thought to weaken the interaction between UBA3:NAE1 and UBE2M, contributing to UBE2M release (Walden et al, 2003; Huang et al, 2004; Hunag et al, 2005; Huang et al, 2007).
Equation: AcM-UBE2M:NEDD8-UBA3:NAE1:NEDD8 -> NEDD8-AcM-UBE2M + NEDD8-UBA3:NAE1
Location: cytosol
Catalysed by: AcM-UBE2M:NEDD8-UBA3:NAE1:NEDD8, NEDD8 transferase activity (active unit: AcM-UBE2M)
Where:
  NEDD8-AcM-UBE2M = complex of C111-AcM-UBE2M-G76-NEDD8, G76-NEDD8-C111-AcM-UBE2M
  C111-AcM-UBE2M-G76-NEDD8: with S-(glycyl)-L-cysteine (Cys-Gly) at 76
  G76-NEDD8-C111-AcM-UBE2M: with S-(glycyl)-L-cysteine (Cys-Gly) at 111, N-acetyl-L-methionine at 1
References, PMID: 15361859, 17220875, 15694336, 14690597
Followed by: step 7, step 32, step 27, step 17, step 21

7. NEDD8:AcM-UBE2M binds CUL9:RBX1 ubiquitin ligase complex
CUL9 (also known as PARC for p53-associated PARkin-like cytoplasmic protein) is an atypical cullin that has been shown to form a ubiquitin ligase complex with RBX1, although other components of the putative CRL9 complex have not yet been identified (Skaar et al, 2007; Li et al, 2014). CUL9:RBX1 is neddylated in vivo, likely through the UBE2M E2 although this hasn't been directly demonstrated (Skaar et al, 2007).
CUL9 is 60% identical to CUL7, another atypical mammalian cullin family member, but more distantly related to CUL1, 2, 3, 4A,4B and 5. CUL9 and CUL7 have been shown to form a heterodimer in vivo, and both interact with p53 (Skaar et al, 2007; Andrews et al, 2006; Nikolaev et al, 2003). CUL9 ubiquitinates BIRC5 (also known as Survivin), a protein with roles in cellular proliferation and inhibition of apoptosis. CUL9-mediated ubiquitination of BIRC5 is inhibited by the 3M complex, which consists of CUL7, CCDC8 and OBSL1 (Li et al, 2014).
Equation: NEDD8-AcM-UBE2M + CUL9:RBX1 -> NEDD8-AcM-UBE2M:CUL9:RBX1
Location: cytosol
Where:
  CUL9:RBX1 = complex of CUL9, RBX1
  NEDD8-AcM-UBE2M:CUL9:RBX1 = complex of NEDD8-AcM-UBE2M, CUL9:RBX1
References, PMID: 17332328, 24793696, 16547496, 12526791
Followed by: step 8

8. AcM-UBE2M transfers NEDD8 to CUL9:RBX1
UBE2M transfers NEDD8 to lysine 1881 of CUL9 (Skaar et al, 2007; Li et al, 2014). Neddylation increases the ubiquitination activity of the E3 complex towards its targets (Hori et al, 1999; Duda et al, 2008). One defined target of CUL9 is BIRC5 (also known as Survivin), which has roles in cellular proliferation, inhibition of apoptosis and maintenance of genome stability (Zhao et al, 2000; Watanabe, 2010). CUL9-mediated ubiquitination of BIRC5 is negatively regulated by the 3M complex, consisting of CUL7, CCDC8 and OBSL1 (Li et al, 2014).
Equation: NEDD8-AcM-UBE2M:CUL9:RBX1 -> NEDD8-CUL9:RBX1 + AcM-UBE2M
Location: cytosol
Catalysed by: NEDD8-AcM-UBE2M:CUL9:RBX1, NEDD8 transferase activity (active unit: AcM-UBE2M)
Where:
  NEDD8-CUL9:RBX1 = complex of RBX1, G76-NEDD8-K1881-CUL9
  G76-NEDD8-K1881-CUL9: with neddylated lysine at 1881
References, PMID: 17332328, 11069780, 24793696, 21447816, 10597293, 18805092
Followed by: step 10, step 9

9. CUL9:RBX1 ubiquitinates BIRC5
One defined target of CUL9 ubiquitin ligase is BIRC5 (also known as Survivin), which has roles in cellular proliferation, inhibition of apoptosis and maintenance of genome stability (Zhao et al, 2000; Watanabe, 2010). Deletion of CUL9 leads to polyploidy, abnormal nuclear morphology and DNA damage and is accompanied by an increase in survivin protein levels (Li et al, 2014). CUL9-mediated ubiquitination of BIRC5 is negatively regulated by the 3M complex, consisting of CUL7, CCDC8 and OBSL1 (Li et al, 2014; Yan et al, 2014). This CUL7-dependent inhibition of CUL9 ubiquitin ligase activity is promoted by heterodimerization between CUL7 and CUL9 (Li et al, 2014).
Equation: BIRC5 + 3 ubiquitin -> ub-BIRC5
Location: cytosol
Catalysed by: NEDD8-CUL9:RBX1, ubiquitin protein ligase activity (active unit: G76-NEDD8-K1881-CUL9) (EC 2.3.2.-)
Inhibitors (-): NEDD8-CUL9:RBX1:CUL7:CCDC8:OBSL1 (active unit: 3M complex)
Where:
  ubiquitin = any of RPS27A(1-76), UBA52(1-76), UBB(1-76), UBB(77-152), UBB(153-228), UBC(1-76), UBC(77-152), UBC(153-228), UBC(229-304), UBC(305-380), UBC(381-456), UBC(457-532), UBC(533-608), UBC(609-684)
  ub-BIRC5: with ubiquitinylated lysine
  NEDD8-CUL9:RBX1:CUL7:CCDC8:OBSL1 = complex of NEDD8-CUL9:RBX1, 3M complex
  3M complex = complex of OBSL1, CCDC8, CUL7
References, PMID: 24793695, 11069780, 24793696, 21447816

10. NEDD8-CUL9:RBX1 binds CUL7:CCDC8:OBSL1
CUL7, CCDC8 and OBSL1 are part of a 3M complex that has roles in maintenace of genome stability and microtubule dynamics (Li et al, 2014; Yan et al, 2014). The 3M complex inhibits CUL9-mediated ubiquitination of BIRC5 through the formation of a CUL9:CUL7 heterodimer (Skaar et al, 2007; Li et al, 2014)
Equation: NEDD8-CUL9:RBX1 + 3M complex -> NEDD8-CUL9:RBX1:CUL7:CCDC8:OBSL1
Location: cytosol
References, PMID: 24793695, 17332328, 24793696

11. Doubly neddylated UBA3:NAE1 binds AcM-UBE2F
When NAE1:UBA3 is doubly loaded with NEDD8 (one molecule covalently attached to the catalytic cysteine and the other bound in the adenylation site), the E1 enzyme is competent to interact with either of its E2 enzymes, UBE2F and UBE2M (also known as UBC12). Three binding interfaces contribute to the interaction of the E1 and E2 enzymes. When doubly neddylated, the ubiquitin fold domain of NAE1 reorients and, in conjunction with the adenylation domain, forms a cryptic E2-binding site. The adenylation domain also makes contact with the amino terminus of either E2 enzyme. UBE2M additionally interacts directly with the NEDD8 molecule covalently attached to the E1 catalytic cysteine (Huang et al, 2004; Huang et al, 2007; reviewed in Enchev et al, 2015).
UBE2F is the E2 responsible for the transfer of NEDD8 to the CUL5:RBX2 E3 ligase complex, while UBE2M is specific for RBX1-containing E3 ligase complexes formed with CUL1-4 (Huang et al, 2009; reviewed in Mahon et al, 2014).
Equation: AcM-UBE2F + NEDD8-UBA3:NAE1:NEDD8 -> AcM-UBE2F:NEDD8-UBA3:NAE1:NEDD8
Location: cytosol
Where:
  AcM-UBE2F: with N-acetyl-L-methionine at 1
  AcM-UBE2F:NEDD8-UBA3:NAE1:NEDD8 = complex of AcM-UBE2F, NEDD8-UBA3:NAE1:NEDD8
References, PMID: 15361859, 17220875, 19250909, 25314029, 25531226
Followed by: step 12

12. Transfer of NEDD8 to AcM-UBE2F
UBA3:NAE1 transfers NEDD8 to the catalytic cysteine residue of UBE2F. Because two of the three E1-E2 interaction interfaces are created by conformational states present in the doubly-NEDDylated NAE1, transfer of NEDD8 to UBE2M is thought to weaken the interaction between UBA3:NAE1 and UBE2F, contributing to UBE2F release (Walden et al, 2003; Huang et al, 2004; Hunag et al, 2005; Huang et al, 2007).
Equation: AcM-UBE2F:NEDD8-UBA3:NAE1:NEDD8 -> NEDD8-AcM-UBE2F + NEDD8-UBA3:NAE1
Location: cytosol
Catalysed by: AcM-UBE2F:NEDD8-UBA3:NAE1:NEDD8, NEDD8 transferase activity (active unit: AcM-UBE2F)
Where:
  NEDD8-AcM-UBE2F = complex of G76-NEDD8-C116-AcM-UBE2F, C116-AcM-UBE2F-G76-NEDD8
  G76-NEDD8-C116-AcM-UBE2F: with N-acetyl-L-methionine at 1, S-(glycyl)-L-cysteine (Cys-Gly) at 116
  C116-AcM-UBE2F-G76-NEDD8: with N-acetyl-L-methionine at 1, S-(glycyl)-L-cysteine (Cys-Gly) at 76
References, PMID: 15361859, 17220875, 15694336, 14690597
Followed by: step 19

13. CAND1 binds CRL4 E3 ubiquitin ligase in the nucleus
CRL complexes consist of a cullin protein (CUL1, 2, 3, 4A, 4B, 5, 7 and 9 in humans) and a RING box protein (RBX1 or 2) in addition to one or more substrate binding proteins that confer substrate specificity to the complex (reviewed in Petroski and Deshaies, 2005; Lipkowitz and Weismann, 2011). CRL4 complexes contain CUL4A or CUL4B. Cullin-associated NEDD8-dissociated protein 1 (CAND1, TIP120) is a key assembly factor of Cullin E3 RING ubiquitin ligase (CRL) complexes, acting as a substrate receptor exchange factor. CAND1 binds to the inactive, deneddylated CRL complex through the conserved amino-terminal 3 Cullin repeats of the cullin subunit, which are also required for binding of the substrate binding proteins (Zheng et al, 2002a, b; Liu et al 2002; Min et al, 2003; Goldenberg et al, 2004). In this way, CAND1 binding destabilizes the CRL complex, allowing exchange of the substrate binding protein (Schmidt et al, 2009; Pierce et al, 2013). Neddylation of the CRL complex results in a conformational change that eliminates the CAND1 binding site (Duda et al, 2008; Saha and Deshaies, 2008; Boh et al, 2011).
Equation: RBX1:CUL4:DDB1:DCAFs + CAND1 -> CRL4 E3 ubiquitin ligase:CAND1
Location: nucleoplasm
Where:
  RBX1:CUL4:DDB1:DCAFs = complex of CUL4, DDB1, DCAF protein, RBX1
  CUL4 = any of CUL4A, CUL4B
  DCAF protein = any of COP1, DDB2, DTL, ERCC8, DCAF6, DCAF7, WDTC1, DCAF13, DCAF17, DDA1, DCAF11, RBBP7, RBBP5, WDR5, DCAF10, DCAF16, DCAF4, DCAF5, DCAF8
  CRL4 E3 ubiquitin ligase:CAND1 = complex of RBX1:CUL4:DDB1:DCAFs, CAND1
References, PMID: 23453757, 21463634, 21863050, 11961546, 18805092, 12504025, 15688063, 15537541, 18851830, 12609982, 23535662, 12504026, 23535663, 19748355
Followed by: step 14

14. COMMDs displace CAND1 from CRL4 E3 ubiquitin ligase complex
COMMD1 is a member of a family of 10 copper metabolism MURR1 domain-containing proteins that have pleiotropic roles in copper metabolism, NF kappa beta-mediated transcription, the hypoxic response and electrolyte transport (Burstein et al, 2005; reviewed in Maine and Burstein, 2007). COMMD proteins have differential tissue and expression levels, but appear to have partially overlapping function and form homo- and heterodimers through the shared COMM domain (Burstein et al, 2005). COMMD1 and other family members interact with the cullin subunit of CRL E3 ubiquitin ligase complexes, as well as with CCDC22, a protein implicated in X-linked intellectual disability that may regulate COMMD localization. Together, COMMD proteins and CCDC22 activate the ubiquitin ligase activity of CRL complexes by displacing the CAND1 inhibitor (Burstein et al, 2005; Maine et al, 2007; Mao et al, 2011; Starokadomskyy et al, 2013;Phillips-Krawczak et al, 2015). The specificity of interaction between various COMMD and CUL family members may serve to fine tune the regulation of CRL activation, although these details remain to be determined.
Equation: COMMDs:CCDC22 + CRL4 E3 ubiquitin ligase:CAND1 -> RBX1:CUL4:DDB1:DCAFs:COMMDs:CCDC22 + CAND1
Location: nucleoplasm
Where:
  COMMDs:CCDC22 = complex of COMMDs, CCDC22
  COMMDs = any of COMMD1, COMMD2, COMMD3, COMMD4, COMMD5, COMMD6, COMMD7, COMMD8, COMMD9(2-198), COMMD10
  RBX1:CUL4:DDB1:DCAFs:COMMDs:CCDC22 = complex of RBX1:CUL4:DDB1:DCAFs, COMMDs:CCDC22
References, PMID: 17497243, 25355947, 15799966, 17183367, 21778237, 23563313
Followed by: step 32

15. CAND1 binds cytosolic CRL E3 ubiquitin ligases
CRL complexes consist of a cullin protein (CUL1, 2, 3, 4A, 4B, 5, 7 and 9 in humans) and a RING box protein (RBX1 or 2) in addition to one or more substrate binding proteins that confer substrate specificity to the complex (reviewed in Petroski and Deshaies, 2005; Lipkowitz and Weismann, 2011). CRL complexes can be classes according to their cullin proteins: CRL1 complexes (also called SCF complexes) contain CUL1, CRL2 complexes contain CUL2, CLR complexes contain CUL3, and CLR5 complexes contain CUL5. Cullin-associated NEDD8-dissociated protein 1 (CAND1, TIP120) is a key assembly factor of Cullin E3 RING ubiquitin ligase (CRL) complexes, acting as a substrate receptor exchange factor. CAND1 binds to the inactive, deneddylated CRL complex through the conserved amino-terminal 3 Cullin repeats of the cullin subunit, which are also required for binding of the substrate binding proteins (Zheng et al, 2002a, b; Liu et al 2002; Min et al, 2003; Goldenberg et al, 2004). By disrupting the substrate binding protein interaction interface on the cullin proteins, CAND1 binding destabilizes the CRL complex, allowing exchange of the substrate binding protein (Schmidt et al, 2009; Pierce et al, 2013; Zemla et al, 2013; Wu et al, 2013). Neddylation of the CRL complex results in a conformational change that eliminates the CAND1 binding site, thereby promoting the active CRL ubiquitin ligase complex (Duda et al, 2008; Saha and Deshaies, 2008; Boh et al, 2011; Yu et al, 2015).
Equation: CAND1 + CRL E3 ubiquitin ligases -> CRL E3 ubiquitin ligase:CAND1
Location: cytosol
Where:
  CRL E3 ubiquitin ligases = any of SCF E3 ubiquitin ligase, CRL2 E3 ubiquitin ligase, RBX1:CUL3:BTB, CRL5 E3 ubiquitin ligase
  SCF E3 ubiquitin ligase = complex of F-box protein, RBX1, Skp1, Cul1
  F-box protein = any of BTRC, CCNF, SKP2, FBXL3, FBXL4, FBXL5, FBXL7, FBXL8, FBXL12, FBXL13, FBXL14, FBXL15, FBXL16, FBXL18, FBXL19, FBXL20, FBXL21 (FBXL21P), FBXL22, FBXO2, FBXO4, FBXO6, FBXO7, FBXO9, FBXO10, FBXO11, FBXO15, FBXO17, FBXO21, FBXO22, FBXO27, FBXO30, FBXO31, FBXO32, FBXO40, FBXO41, FBXO44, FBXW2, FBXW4, FBXW5, FBXW7, FBXW8, FBXW9, FBXW10, FBXW11, FBXW12, LMO7
  CRL2 E3 ubiquitin ligase = complex of CUL2-box protein, CUL2, RBX1, ELOC, ELOB
  CUL2-box protein = any of VHL, FEM1A, FEM1b, FEM1C, LRR1
  RBX1:CUL3:BTB = complex of BTB proteins, RBX1, CUL3
  BTB proteins = any of KEAP1, KLHL13, KLHL20, KLHL21, KLHL9, ZBTB16, KLHL11, BTBD1, BTBD6, KBTBD13, KBTBD7, KBTBD8, KCTD7, KLHL2, KLHL22, KLHL25, KLHL3, KLHL41, KLHL42, KLHL5, GAN, KBTBD6, KCTD6
  CRL5 E3 ubiquitin ligase = complex of RNF7, CUL5, CUL5-box protein, ELOC, ELOB
  CUL5-box protein = any of ANKRD9, ASB1, ASB10, ASB11, ASB12, ASB13, ASB14, ASB15, ASB16, ASB17, ASB18, ASB2, ASB3, ASB4, ASB5, ASB6, ASB7, ASB8, ASB9, CISH, LRRC41, NEURL2, SOCS2, SOCS3, SOCS5, SOCS6, SPSB1, SPSB2, SPSB3, SPSB4, TULP4, WSB1, WSB2
  CRL E3 ubiquitin ligase:CAND1 = complex of CAND1, CRL E3 ubiquitin ligases
References, PMID: 23453757, 21463634, 21863050, 11961546, 26632597, 18805092, 12504025, 15688063, 15537541, 18851830, 12609982, 23535662, 12504026, 23535663, 19748355
Followed by: step 16

16. COMMDs displace CAND1 from cytosolic CRL E3 ubiquitin ligase complexes
COMMD1 is a member of a family of 10 copper metabolism MURR1 domain-containing proteins that have pleiotropic roles in copper metabolism, NF kappa beta-mediated transcription, the hypoxic response and electrolyte transport (Burstein et al, 2005; reviewed in Maine and Burstein, 2007). COMMD proteins have differential tissue and expression levels, but appear to have partially overlapping function and form homo- and heterodimers through the shared COMM domain (Burstein et al, 2005). COMMD1 and other family members interact with the cullin subunit of CRL E3 ubiquitin ligase complexes, as well as with CCDC22, a protein implicated in X-linked intellectual disability that may regulate COMMD localization. Together, COMMD proteins and CCDC22 activate the ubiquitin ligase activity of CRL complexes by displacing the CAND1 inhibitor (Burstein et al, 2005; Maine et al, 2007; Mao et al, 2011; Starokadomskyy et al, 2013;Phillips-Krawczak et al, 2015). The specificity of interaction between various COMMD and CUL family members may serve to fine tune the regulation of CRL activation, although these details remain to be determined.
Equation: CRL E3 ubiquitin ligase:CAND1 + COMMDs:CCDC22 -> CAND1 + CRL E3 ubiquitin ligase:COMMDs:CCDC22
Location: cytosol
Where:
  CRL E3 ubiquitin ligase:COMMDs:CCDC22 = any of SCF E3 ubiquitin ligase:COMMDs;CCDC22, CRL2 E3 ubiquitin ligase:COMMDs:CCDC22, RBX1:CUL3:BTB:COMMDs:CCDC22, CRL5 E3 ubiquitin ligase:COMMDs:CCDC22
  SCF E3 ubiquitin ligase:COMMDs;CCDC22 = complex of SCF E3 ubiquitin ligase, COMMDs:CCDC22
  CRL2 E3 ubiquitin ligase:COMMDs:CCDC22 = complex of CRL2 E3 ubiquitin ligase, COMMDs:CCDC22
  RBX1:CUL3:BTB:COMMDs:CCDC22 = complex of RBX1:CUL3:BTB, COMMDs:CCDC22
  CRL5 E3 ubiquitin ligase:COMMDs:CCDC22 = complex of CRL5 E3 ubiquitin ligase, COMMDs:CCDC22
References, PMID: 17497243, 25355947, 15799966, 17183367, 21778237, 23563313
Followed by: step 19, step 27, step 42, step 17, step 21

17. NEDD8:AcM-UBE2M binds CRL3 E3 ubiquitin ligase complex
UBE2M is the E2 for CRL complexes containing cullin 1, 2, 3 and 4 (Huang et al, 2009; Monda et al, 2013). Interaction between UBE2M and the CUL3 E3 complex is facilitated by a DCUN1D (also known as DCNL) scaffold protein, of which there are 5 in human cells (Kim et al, 2008; Kurz et al, 2008; Meyer-Schaller et al, 2009; Monda et al, 2013; Keuss et al, 2016). DCUN1D proteins interact with higher affinity to the N-terminally acetylated forms of UBE2F and UBE2M (Scott et al, 2011; Monda et al, 2013). Although each of the 5 DCUN1D proteins appears to interact with most cullin subtypes, specificity may arise through differences in expression and localization, and DCUN1D3 may play a specialized role in sequestering CRL E3 ligase complexes at the cell membrane (Monda et al, 2013; Keuss et al, 2016; Meyer-Schaller et al, 2009; Huang et al, 2014; reviewed in Enchev et al, 2103). Although in this pathway, COMMD proteins and DCUN1D are shown acting sequentially in the activation of the CRL E3 ligase complex, the relationship between these protein families is not totally clear, as DCUN1D proteins have been identified in complexes that also contain the inhibitor CAND1 (Kim et al, 2008; Huang et al, 2014).
Target specificity of the CRL3 complex is directed by the nature of the BTB substrate recognition protein. For instance, BTB protein KEAP1 is the main controller of NFE2L2 stability (Cuadrado et al, 2019). CRL3 complexes target proteins involved in processes such as development and stress response (reviewed in Genschik et al, 2013). CRL3 complexes are also hijacked by a number of viruses, redirecting the ubiquitin ligase complex to target host proteins and in this way promoting viral propagation (reviewed in Mahon et al, 2014).
Equation: RBX1:CUL3:BTB:COMMDs:CCDC22 + NEDD8-AcM-UBE2M + DCUN1D1,2,4,5 -> NEDD8-AcM-UBE2M:CRL3 E3 ubiquitin ligase :DCUN1D1,2,4,5
Location: cytosol
Where:
  DCUN1D1,2,4,5 = any of DCUN1D1, DCUN1D2, DCUN1D4, DCUN1D5
  NEDD8-AcM-UBE2M:CRL3 E3 ubiquitin ligase :DCUN1D1,2,4,5 = complex of RBX1:CUL3:BTB:COMMDs:CCDC22, NEDD8-AcM-UBE2M, DCUN1D1,2,4,5
References, PMID: 23201271, 21940857, 25349211, 23912815, 19250909, 18206966, 25314029, 19617556, 30610225, 25531226, 18826954, 26906416
Followed by: step 18

18. AcM-UBE2M transfers NEDD8 to CRL3 E3 ubiquitin ligase complex
UBE2M transfers NEDD8 to lysine 712 of CUL3 in the E3 ligase complex (Hori et al, 1999; Duda et al, 2008). Neddylation increases the ubiquitin ligase activity of the E3 complex towards its targets, and prevents binding of the CUL3 complex with the CAND1 inhibitor (Hori et al, 1999; Duda et al, 2008). CRL3 ubiquitin ligase complexes target substrates through a BTB substrate recognition protein, and regulate processes such as development and stress response, as well as viral replication (reviewed in Genschik et al, 2013; Mahon et al, 2014).
Equation: NEDD8-AcM-UBE2M:CRL3 E3 ubiquitin ligase :DCUN1D1,2,4,5 -> NEDD8-CRL3 E3 ubiquitin ligase:COMMDs:CCDC22:DCUN1D1,2,4,5 + AcM-UBE2M
Location: cytosol
Catalysed by: NEDD8-AcM-UBE2M:CRL3 E3 ubiquitin ligase :DCUN1D1,2,4,5, NEDD8 transferase activity (active unit: RBX1)
Where:
  NEDD8-CRL3 E3 ubiquitin ligase:COMMDs:CCDC22:DCUN1D1,2,4,5 = complex of NEDD8-CUL3:RBX1:BTB, DCUN1D1,2,4,5, COMMDs:CCDC22
  NEDD8-CUL3:RBX1:BTB = complex of G76-NEDD8-K712-CUL3, BTB proteins, RBX1
  G76-NEDD8-K712-CUL3: with neddylated lysine at 712
References, PMID: 23912815, 25314029, 10597293, 18805092
Followed by: step 29

19. NEDD8:AcM-UBE2F binds CRL5 E3 ubiquitin ligase complex
UBE2F is specific for the CUL5:RBX2-containing E3 ligase complex (Huang et al, 2009; Monda et al, 2013). Interaction between UBE2F and the CUL5 E3 complex is facilitated by a DCUN1D (also known as DCNL) scaffold protein, of which there are 5 in human cells (Kim et al, 2008; Kurz et al, 2008; Meyer-Schaller et al, 2009; Monda et al, 2013; Keuss et al, 2016). DCUN1D proteins interact with higher affinity to the N-terminally acetylated forms of UBE2F and UBE2M (Scott et al, 2011; Monda et al, 2013). Although each of the 5 DCUN1D proteins appears to interact with most cullin subtypes, specificity may arise through differences in expression and localization, and DCUN1D3 may play a specialized role in sequestering CRL E3 ligase complexes at the cell membrane (Monda et al, 2013; Keuss et al, 2016; Meyer-Schaller et al, 2009; Huang et al, 2014; reviewed in Enchev et al, 2103). Although in this pathway, COMMD proteins and DCUN1D are shown acting sequentially in the activation of the CRL E3 ligase complex, the relationship between these protein families is not totally clear, as DCUN1D proteins have been identified in complexes that also contain the inhibitor CAND1 (Kim et al, 2008; Huang et al, 2014).
CUL5 RING complexes target a variety of cellular proteins for ubiquitination and degradation, including receptor and non-receptor tyrosine kinases, signaling molecules transcriptional regulators (reviewed in Okumura et al, 2016). CRL5 complexes are also hijacked by viruses such as HIV and HPV, among others. Interaction with viral proteins redirects the ubiquitin ligase complex, targeting host proteins such as immune factors and in this way promoting viral propagation (reveiwed in Mahon et al, 2014).
Equation: CRL5 E3 ubiquitin ligase:COMMDs:CCDC22 + NEDD8-AcM-UBE2F + DCUN1Ds -> NEDD8-AcM-UBE2F:CRL5 E3 ubiquitin ligase:COMMDs:CCDC22:DCUN1Ds
Location: cytosol
Where:
  DCUN1Ds = any of DCUN1D1, DCUN1D2, DCUN1D4, DCUN1D5, DCUN1D3
  NEDD8-AcM-UBE2F:CRL5 E3 ubiquitin ligase:COMMDs:CCDC22:DCUN1Ds = complex of CRL5 E3 ubiquitin ligase:COMMDs:CCDC22, NEDD8-AcM-UBE2F, DCUN1Ds
References, PMID: 23201271, 21940857, 25349211, 19250909, 18206966, 25314029, 19617556, 27030794, 25531226, 18826954, 26906416
Followed by: step 20

20. AcM-UBE2F transfers NEDD8 to CRL5 E3 ubiquitin ligase complex
UBE2F transfers NEDD8 to lysine 724 of CUL5 in the E3 ligase complex (Duda et al, 2008). Neddylation increases the ubiquitination activity of the E3 complex towards its target, and prevents binding of the CUL5 complex with the CAND1 inhibitor (Hori et al, 1999; Duda et al, 2008; Kelsall et al, 2013). Targets of CUL5 RING complexes include a variety of cellular proteins including receptor and non-receptor tyrosine kinases, signaling molecules transcriptional regulators (reviewed in Okamura et al, 2016). CRL5 complexes are also hijacked by viruses such as HIV, HPV and adenovirus among others. Interaction with viral proteins redirects the ubiquitin ligase complex to target host proteins to promote conditions that favor viral propagation (Harada et al, 2002; Mehle et al, 2004; reviewed in Mahon et al, 2014).
Equation: NEDD8-AcM-UBE2F:CRL5 E3 ubiquitin ligase:COMMDs:CCDC22:DCUN1Ds -> AcM-UBE2F + NEDD8-CRL5 E3 ubiquitin ligase:COMMDs:CCDC22:DCUN1Ds
Location: cytosol
Catalysed by: NEDD8-AcM-UBE2F:CRL5 E3 ubiquitin ligase:COMMDs:CCDC22:DCUN1Ds, NEDD8 transferase activity (active unit: RNF7)
Where:
  NEDD8-CRL5 E3 ubiquitin ligase:COMMDs:CCDC22:DCUN1Ds = complex of NEDD8-CRL5 E3 ligase, COMMDs:CCDC22, DCUN1Ds
  NEDD8-CRL5 E3 ligase = complex of RNF7, G76-NEDD8-K724-CUL5, CUL5-box protein, ELOC, ELOB
  G76-NEDD8-K724-CUL5: with neddylated lysine at 724
References, PMID: 12186903, 25314029, 27030794, 10597293, 15574592, 18805092, 24076655
Followed by: step 29

21. NEDD8:AcM-UBE2M binds CRL2 E3 ubiquitin ligase complex
UBE2M is the E2 ubiquitin ligase for CRL complexes containing cullin 1, 2, 3 and 4 (Huang et al, 2009; Monda et al, 2013). Interaction between UBE2M and the CUL2 E3 complex is facilitated by a DCUN1D (also known as DCNL) scaffold protein, of which there are 5 in human cells (Kim et al, 2008; Kurz et al, 2008; Meyer-Schaller et al, 2009; Monda et al, 2013; Keuss et al, 2016). DCUN1D proteins interact with higher affinity to the N-terminally acetylated forms of UBE2F and UBE2M (Scott et al, 2011; Monda et al, 2013). Although each of the 5 DCUN1D proteins appears to interact with most cullin subtypes, specificity may arise through differences in expression and localization, and DCUN1D3 may play a specialized role in sequestering CRL E3 ligase complexes at the cell membrane (Monda et al, 2013; Keuss et al, 2016; Meyer-Schaller et al, 2009; Huang et al, 2014; reviewed in Enchev et al, 2103). Although in this pathway, COMMD proteins and DCUN1D are shown acting sequentially in the activation of the CRL E3 ligase complex, the relationship between these protein families is not totally clear, as DCUN1D proteins have been identified in complexes that also contain the inhibitor CAND1 (Kim et al, 2008; Huang et al, 2014).
Target specificity of the CRL2 complex is directed by the nature of the F box substrate recognition protein. The best characterized CRL2 F-box protein is the von Hippel-Lindau (VHL) tumor suppressor, which targets the alpha subunit of hypoxia inducible factor (HIFalpha), among other substrates (reviewed in Cai and Yang, 2016). Another example is CRL1/HRD1 that has been reported to target NFE2L2 for degradation in liver (Wu et al, 2014). CRL2 complexes are hijacked by a number of viruses, including adenovirus, Epstein-Barr virus and HPV, among others. This redirects the ubiquitin ligase complex to target host proteins and in this way promotes viral propagation (reviewed in Mahon et al, 2014).
Equation: CRL2 E3 ubiquitin ligase:COMMDs:CCDC22 + NEDD8-AcM-UBE2M + DCUN1D1,2,4,5 -> NEDD8-AcM-UBE2M:CRL2 E3 ubiquitin ligase:COMMDs:CCDC22:DCUN1D1,2,4,5
Location: cytosol
Where:
  NEDD8-AcM-UBE2M:CRL2 E3 ubiquitin ligase:COMMDs:CCDC22:DCUN1D1,2,4,5 = complex of CRL2 E3 ubiquitin ligase:COMMDs:CCDC22, NEDD8-AcM-UBE2M, DCUN1D1,2,4,5
References, PMID: 23201271, 21940857, 25349211, 19250909, 25314029, 23401859, 18826954, 27222660, 18206966, 19617556, 24636985, 25531226, 26906416
Followed by: step 22

22. AcM-UBE2M transfers NEDD8 to CRL2 E3 ubiquitin ligase complex
UBE2M transfers NEDD8 to lysine 689 of CUL2 in the E3 ligase complex (Hori et al, 1999; Duda et al, 2008). Neddylation increases the ubiquitin ligase activity of the E3 complex towards its targets, and prevents binding of the CUL2 complex with the CAND1 inhibitor (Hori et al, 1999; Duda et al, 2008).
Target specificity of the CRL2 complex is directed by the nature of the F box substrate recognition protein. The best characterized CRL2 F-box protein is the von Hippel- Lindau (VHL) tumor suppressor, which targets the alpha subunit of hypoxia inducible factor (HIFalpha), among other substrates (reviewed in Cai and Yang, 2016). Another example if CRL2/HRD1 that has been reported to target NFE2L2 for degradation in liver (Wu et al, 2014). CRL2 complexes are hijacked by a number of viruses, including adenovirus, Epstein-Barr virus and HPV, among others. This redirects the ubiquitin ligase complex to target host proteins and in this way promotes viral propagation (reviewed in Mahon et al, 2014).
Equation: NEDD8-AcM-UBE2M:CRL2 E3 ubiquitin ligase:COMMDs:CCDC22:DCUN1D1,2,4,5 -> AcM-UBE2M + NEDD8-CRL2 E3 ubiquitin ligase:COMMDs:CCDC22:DCUN1D1,2,4,5
Location: cytosol
Catalysed by: NEDD8-AcM-UBE2M:CRL2 E3 ubiquitin ligase:COMMDs:CCDC22:DCUN1D1,2,4,5, NEDD8 transferase activity (active unit: RBX1)
Where:
  NEDD8-CRL2 E3 ubiquitin ligase:COMMDs:CCDC22:DCUN1D1,2,4,5 = complex of NEDD8-CRL2 E3 ligase complex, DCUN1D1,2,4,5, COMMDs:CCDC22
  NEDD8-CRL2 E3 ligase complex = complex of CUL2-box protein, RBX1, ELOC, G76-NEDD8-K689-CUL2, ELOB
  G76-NEDD8-K689-CUL2: with neddylated lysine at 689
References, PMID: 25314029, 24636985, 10597293, 27222660, 18805092
Followed by: step 26, step 29, step 23

23. VHL:EloB,C:NEDD8-CUL2:RBX1 complex binds hydroxyprolyl-HIF-alpha
The best characterized CRL2 substrate binding F-box protein is the von Hippel- Lindau (VHL) tumor suppressor, which targets the alpha subunit of hypoxia inducible factor (HIFalpha) for ubiquitination and degradation through VCP/p97 and the 26 S proteasome (Sufan and Ohh, 2006; Heir et al, 2013; reviewed in Cai and Yang, 2016). UBXN7 is an adapter that binds to neddylated CUL2 and interferes with the ability of the CUL2:EloB:EloC:VHL E3 ubiquitin ligase complex to ubiquitinate HIF alpha, in this way causing accumulation of HIF alpha (Bandau et al, 2012; Den Besten et al, 2012).
MUL1 is an E3 ligase located in the outer mitochondrial membrane with its RING domain facing the cytosol. MUL1 ubiquitinates the cullin scaffold/adaptor protein UBXN7 at lysine residues K14 and K412, promoting its 26S proteasome-dependent degradation (Cilenti et al, 2020, DiGregorio et al, 2021). By inactivating UBXN7, MUL1 activity promotes the CUL2:RBX1-mediated degradation of HIF1 alpha (Di Gregorio et al, 2021).
Equation: hydroxyPro-HIF-alpha + ECV E3 ligase complex -> RBX1:NEDD8-CUL2:EloB,C:VHL:COMMDs:CCDC22:DCUN1D1,2,4,5:hydroxyPro-HIF-alpha
Location: cytosol
Where:
  hydroxyPro-HIF-alpha = any of 2xHP-EPAS1, 2xHP-HIF1A, HP-HIF3A
  2xHP-EPAS1: with monohydroxylated proline at 405, monohydroxylated proline at 531
  2xHP-HIF1A: with monohydroxylated proline at 402, monohydroxylated proline at 564
  HP-HIF3A: with monohydroxylated proline at 492
  ECV E3 ligase complex = complex of RBX1, VBC complex, G76-NEDD8-K689-CUL2, DCUN1D1,2,4,5, COMMDs:CCDC22
  VBC complex = complex of VHL, ELOC, ELOB
  RBX1:NEDD8-CUL2:EloB,C:VHL:COMMDs:CCDC22:DCUN1D1,2,4,5:hydroxyPro-HIF-alpha = complex of hydroxyPro-HIF-alpha, ECV E3 ligase complex
References, PMID: 17132228, 23401859, 22466964, 27222660, 22537386
Followed by: step 24

24. VHL:EloB,C:NEDD8-CUL2:RBX1 complex ubiquitinylates HIF-alpha
VHL is the substrate binding protein of a CUL2-based E3 ubiquitin ligase complex that conjugates ubiquitin to hydroxylated HIF-alpha (Iwai et al. 1999, Kamura et al. 2000, Ohh et al. 2000, Groulx and Lee 2002, Maynard et al. 2003). VHL is predominantly cytosolic and shuttles between the cytosol and the nucleus (Lee et al. 1999, Groulx and Lee 2002). Ubiquitination and degradation of HIF-alpha can occur in both the cytosol and the nucleus (Berra et al. 2001). Upon return to normoxia from hypoxia most ubiquitinated HIF-alpha is nuclear (Groulx and Lee 2002).
Equation: UBE2D1,2,3:Ubiquitin + RBX1:NEDD8-CUL2:EloB,C:VHL:COMMDs:CCDC22:DCUN1D1,2,4,5:hydroxyPro-HIF-alpha -> UBE2D1,2,3 + Ubiquitinated HIF-alpha:VHL:EloB:EloC:CUL2:RBX1
Location: cytosol
Catalysed by: RBX1:NEDD8-CUL2:EloB,C:VHL:COMMDs:CCDC22:DCUN1D1,2,4,5:hydroxyPro-HIF-alpha, ubiquitin-protein transferase activity (active unit: G76-NEDD8-K689-CUL2) (EC 6.3.2.19)
Inhibitors (-): RBX1:NEDD8-CUL2:EloB,C:VHL:COMMDs:CCDC22:DCUN1D1,2,4,5:UBXN7 (active unit: UBXN7)
Where:
  UBE2D1,2,3:Ubiquitin = complex of UBE2D1,2,3, ubiquitin
  UBE2D1,2,3 = any of UBE2D1, UBE2D2, UBE2D3
  Ubiquitinated HIF-alpha:VHL:EloB:EloC:CUL2:RBX1 = complex of ECV E3 ligase complex, ub-hydroxyPro-HIF-alpha
  ub-hydroxyPro-HIF-alpha = complex of hydroxyPro-HIF-alpha, ubiquitin
  RBX1:NEDD8-CUL2:EloB,C:VHL:COMMDs:CCDC22:DCUN1D1,2,4,5:UBXN7 = complex of ECV E3 ligase complex, UBXN7
References, PMID: 12538644, 10878807, 9891082, 10535940, 11454738, 10973499, 12101228
Followed by: step 25

25. 26S proteasome degrades HIFalpha
Destruction of ubiquitinated HIF-alpha can occur in both the cytosol and nucleus (Berra et al. 2001). Upon reoxygenation of hypoxic cells HIF-alpha is ubiquitinated in the nucleus and transported to the cytosol in a complex with VHL:ElonginB:ElonginC:CUL2:RBX1 where it is destroyed (Groulx and Lee 2002, Jaakkola et al. 2001, Ivan et al. 2001)
Equation: Ubiquitinated HIF-alpha:VHL:EloB:EloC:CUL2:RBX1 -> ECV E3 ligase complex + ubiquitin
Location: cytosol
Catalysed by: 26S proteasome, endopeptidase activity
Where:
  26S proteasome = complex of 20S CP, 19S regulatory particle
  20S CP = complex of 2 20S CP inner ring, 2 20S CP outer ring
  20S CP inner ring = complex of PSMB3, PSMB7, PSMB5, PSMB6, PSMB4, PSMB2, PSMB1
  20S CP outer ring = complex of PSMA6, PSMA3, PSMA7, PSMA1, PSMA5, PSMA2, PSMA4
  19S regulatory particle = complex of 19S RP lid, 19S RP base
  19S RP lid = complex of PSMD8, LP2
  LP2 = complex of 19S RP Lid Module 1, 19S RP LP3
  19S RP Lid Module 1 = complex of PSMD11, RPN8:RPN5:RPN9:RPN11
  RPN8:RPN5:RPN9:RPN11 = complex of PSMD14, PSMD7, PSMD12, PSMD13
  19S RP LP3 = complex of PSMD6, PSMD3, SEM1
  19S RP base = complex of ADRM1, PSMD1, RPT5:RPT4, PSMC2:PSMC1:PSMD2, RPT3:RPT6
  RPT5:RPT4 = complex of PSMC6, PSMC3
  PSMC2:PSMC1:PSMD2 = complex of RPT1:RPT2, PSMD2
  RPT1:RPT2 = complex of PSMC1, PSMC2
  RPT3:RPT6 = complex of PSMC5, PSMC4
References, PMID: 11454738, 11292862, 12101228, 11292861

26. VHL:EloB,C:NEDD8-CUL2:RBX1 complex binds UBXN7
The best characterized CRL2 substrate binding F-box protein is the von Hippel- Lindau (VHL) tumor suppressor, which targets the alpha subunit of hypoxia inducible factor (HIFalpha) for ubiquitination and degradation through VCP/p97 and the 26 S proteasome (Sufan and Ohh, 2006; Heir et al, 2013; reviewed in Cai and Yang, 2016). UBXN7 is an adapter that binds to neddylated CUL2 and interferes with the ability of the CUL2:EloB:EloC:VHL E3 ubiquitin ligase complex to ubiquitinate HIF alpha, in this way causing accumulation of HIF alpha (Bandau et al, 2012; Den Besten et al, 2012).
MUL1 is an E3 ligase located in the outer mitochondrial membrane with its RING domain facing the cytosol. MUL1 ubiquitinates the cullin scaffold/adaptor protein UBXN7 at lysine residues K14 and K412, promoting its 26S proteasome-dependent degradation (Cilenti et al, 2020, DiGregorio et al, 2021). By inactivating UBXN7, MUL1 activity promotes the CUL2:RBX1-mediated degradation of HIF1 alpha (Di Gregorio et al, 2021).
Equation: ECV E3 ligase complex + UBXN7 -> RBX1:NEDD8-CUL2:EloB,C:VHL:COMMDs:CCDC22:DCUN1D1,2,4,5:UBXN7
Location: cytosol
Inhibitors (-): MUL1 dimer [mitochondrial outer membrane]
Where:
  MUL1 dimer = complex of 2 MUL1
References, PMID: 32005965, 17132228, 23401859, 33444648, 22466964, 27222660, 22537386

27. NEDD8:AcM-UBE2M binds CRL1 E3 ubiquitin ligase complex
UBE2M is the E2 for CRL complexes containing cullin 1, 2, 3 and 4 (Huang et al, 2009; Monda et al, 2013). Interaction between UBE2M and the CUL1 E3 complex is facilitated by a DCUN1D (also known as DCNL) scaffold protein, of which there are 5 in human cells (Kim et al, 2008; Kurz et al, 2008; Meyer-Schaller et al, 2009; Monda et al, 2013; Keuss et al, 2016). DCUN1D proteins interact with higher affinity to the N-terminally acetylated forms of UBE2F and UBE2M (Scott et al, 2011; Monda et al, 2013). Although each of the 5 DCUN1D proteins appears to interact with most cullin subtypes, specificity may arise through differences in expression and localization, and DCUN1D3 may play a specialized role in sequestering CRL E3 ligase complexes at the cell membrane (Monda et al, 2013; Keuss et al, 2016; Meyer-Schaller et al, 2009; Huang et al, 2014; reviewed in Enchev et al, 2103). Although in this pathway, COMMD proteins and DCUN1D are shown acting sequentially in the activation of the CRL E3 ligase complex, the relationship between these protein families is not totally clear, as DCUN1D proteins have been identified in complexes that also contain the inhibitor CAND1 (Kim et al, 2008; Huang et al, 2014).
Target specificity of the CRL1 complex is directed by the nature of the F box substrate recognition protein, of which there are more than 60 in humans. Identified targets of CRL1-containing complexes include signaling molecules, transcriptional regulators and regulators of cell cycle progression, among others (reviewed in Gutierrez and Ronai, 2006; Lipkowitz and Weissman, 2011). CRL1 complexes are also hijacked by a number of viruses, redirecting the ubiquitin ligase complex to target host proteins and in this way promoting viral propagation (reveiwed in Mahon et al, 2014).
Equation: NEDD8-AcM-UBE2M + SCF E3 ubiquitin ligase:COMMDs;CCDC22 + DCUN1Ds -> NEDD8-AcM-UBE2M:CRL1 E3 ubiquitin ligase:COMMDs:CCDC22:DCUN1Ds
Location: cytosol
Where:
  NEDD8-AcM-UBE2M:CRL1 E3 ubiquitin ligase:COMMDs:CCDC22:DCUN1Ds = complex of NEDD8-AcM-UBE2M, SCF E3 ubiquitin ligase:COMMDs;CCDC22, DCUN1Ds
References, PMID: 23201271, 21940857, 16647857, 25349211, 21863050, 19250909, 18206966, 25314029, 19617556, 25531226, 18826954, 26906416
Followed by: step 28

28. AcM-UBE2M transfers NEDD8 to CRL1 E3 ubiquitin ligase complex
UBE2M transfers NEDD8 to lysine 720 of CUL1 in the CRL E3 ubiquitin ligase complex (Hori et al, 1999; Duda et al, 2008). Neddylation increases the ubiquitination activity of the E3 complex towards its targets, and prevents binding of the CUL1 complex with the CAND1 inhibitor (Hori et al, 1999; Goldenberg et al, 2004; Duda et al, 2008; Kelsall et al, 2013; Scott et al, 2016). Targets of CUL1 RING complexes include a variety of cellular proteins including regulators of transcription and cell cycle progression, among others (reviewed in Lipkowitz and Weissman, 2011). CRL1 complexes are also hijacked by viruses, redirecting the ubiquitin ligase complex to target host proteins (reviewed in Mahon et al, 2014).
Equation: NEDD8-AcM-UBE2M:CRL1 E3 ubiquitin ligase:COMMDs:CCDC22:DCUN1Ds -> AcM-UBE2M + NEDD8-CRL1 E3 ubiquitin ligase:COMMDs:CCDC22:DCUN1Ds
Location: cytosol
Catalysed by: NEDD8-AcM-UBE2M:CRL1 E3 ubiquitin ligase:COMMDs:CCDC22:DCUN1Ds, NEDD8 transferase activity (active unit: RBX1)
Inhibitors (-): CRL1 E3 ubiquitin ligase complex:MyrG-DCUN1D3 [plasma membrane]
Where:
  NEDD8-CRL1 E3 ubiquitin ligase:COMMDs:CCDC22:DCUN1Ds = complex of NEDD8-CRL1 E3 ligase complex, DCUN1Ds, COMMDs:CCDC22
  NEDD8-CRL1 E3 ligase complex = complex of F-box protein, RBX1, G76-NEDD8-K720-CUL1, Skp1
  G76-NEDD8-K720-CUL1: with neddylated lysine at 720
  CRL1 E3 ubiquitin ligase complex:MyrG-DCUN1D3 = complex of MyrG-DCUN1D3, SCF E3 ubiquitin ligase:COMMDs;CCDC22
  MyrG-DCUN1D3: with N-myristoylglycine at 2
References, PMID: 15537541, 21863050, 25314029, 10597293, 27565346, 18805092, 24076655
Followed by: step 29